RPL7 (Homo sapiens): relations recorded in Comparative Toxicogenomics Database
Pathway Commons computed the links between genes from records about chemicals. Many just mean that two genes share a chemical or a treatment in the cited papers.

RPL7 has its expression controlled by FGF2 [PMID 37664457]; NAT10 [PMID 35877022].
RPL7 has its state changed by AQP7 [PMID 11972053, 32406909]; AQP9 [PMID 11972053, 19341753, 32406909]; AS3MT [PMID 28537708, 32406909]; CTSL [PMID 23968587, 32406909]; GSTO1 [PMID 16930657, 32406909]; OGA; PNP [PMID 12928150, 19248796, 32406909]; SLCO1B1 [PMID 16479312, 32406909].
RPL7 is affected by (-)-epigallocatechin 3-gallate [PMID 31195006]; 17beta-estradiol [PMID 11179685]; 2,2',4,4'-Tetrabromodiphenyl ether [PMID 31675489]; 2,3,7,8-tetrachlorodibenzodioxine [PMID 11179685]; 2,4,6-tribromophenol [PMID 31675489]; 3,3',5,5'-tetrabromobisphenol A [PMID 31675489]; 3,3'-diindolylmethane [PMID 11179685]; 4,4'-sulfonyldiphenol [PMID 34186270]; Arsenic [PMID 25304211]; Arsenic Trioxide [PMID 12852829]; Bisphenol B [PMID 34186270]; Cuprizon [PMID 34122009]; N(alpha)-methyl-L-tryptophan [PMID 31054353]; Selenium [PMID 19244175]; Vincristine [PMID 23649840]; Vitamin E [PMID 19244175]; all-trans-retinoic acid [PMID 33167477]; arsenite(3-) [PMID 32406909]; benzo[a]pyrene [PMID 20498004, 20504355]; bisphenol A [PMID 29275510, 30903817, 34186270, 37567409]; bisphenol F [PMID 34186270]; cadmium atom [PMID 35301059]; cannabidiol [PMID 34122009]; chloropicrin [PMID 26352163]; copper(II) sulfate [PMID 19549813].
RPL7 is affected by dicrotophos [PMID 28302478]; disodium selenite [PMID 18175754]; enzyme inhibitor [PMID 23301498]; ethyl methanesulfonate [PMID 23649840]; formaldehyde [PMID 23649840]; hydralazine [PMID 17183730]; hydrogen peroxide [PMID 21179406]; ivermectin [PMID 32959892]; lead(0) [PMID 28903495]; methyl methanesulfonate [PMID 23649840]; ozone [PMID 35430440]; paracetamol [PMID 22230336]; ribonucleotide; sodium arsenite [PMID 29044176, 30528433]; sunitinib [PMID 31533062]; thimerosal [PMID 27188386]; valproic acid [PMID 17183730, 23179753]; zoledronic acid [PMID 20977926].
RPL7 is in a complex with G3BP1.